MNXR205877: reaction in the MetaNetX namespace

Reaction: Ketoprofen glucuronide (MNXM738579) [side 1] = Ketoprofen glucuronide (MNXM738579) [side 2]
Mass and charge balanced. Transport between compartments.
Compounds:
- Ketoprofen glucuronide (MNXM738579; chebi:165194), C22H22O9, charge 0, SMILES CC(C(=O)O[C@@H]1O[C@H](C(=O)O)[C@@H](O)[C@H](O)[C@H]1O)C1=CC(C(=O)C2=CC=CC=C2)=CC=C1

The same reaction in each source database:
- VMH KPROFEN_GLCt: Ketoprofen Glucuronide [extracellular] => Ketoprofen Glucuronide [cytosol]
- VMH KPROFEN_GLCtex: Ketoprofen Glucuronide [extracellular] => Ketoprofen Glucuronide [periplasm]
